Reaction: H(+) (MNXM1) + ADP (MNXM40333) + pyridoxine 5'-phosphate (MNXM454) = ATP (MNXM3) + pyridoxine (MNXM419)
Mass and charge balanced.
Compounds:
- H(+) (MNXM1; mnx:PROTON), H, charge 1, SMILES [H+]
- ADP (MNXM40333; chebi:456216), C10H12N5O10P2, charge -3, SMILES NC1=NC=NC2=C1N=CN2[C@@H]1O[C@H](COP(=O)([O-])OP(=O)([O-])[O-])[C@@H](O)[C@H]1O
- pyridoxine 5'-phosphate (MNXM454; chebi:58589), C8H10NO6P, charge -2, SMILES CC1=C(O)C(CO)=C(COP(=O)([O-])[O-])C=N1
- ATP (MNXM3; chebi:30616), C10H12N5O13P3, charge -4, SMILES NC1=NC=NC2=C1N=CN2[C@@H]1O[C@H](COP(=O)([O-])OP(=O)([O-])OP(=O)([O-])[O-])[C@@H](O)[C@H]1O
- pyridoxine (MNXM419; chebi:16709), C8H11NO3, charge 0, SMILES CC1=NC=C(CO)C(CO)=C1O

The same reaction in each source database:
- BiGG: ADP C10H12N5O10P2 + H+ + Pyridoxine 5'-phosphate = ATP C10H12N5O13P3 + Pyridoxine
- KEGG: ATP + Pyridoxine <=> ADP + Pyridoxine phosphate
- MetaCyc: ATP + pyridoxine => H+ + ADP + pyridoxine 5'-phosphate
- Rhea: pyridoxine + ATP = pyridoxine 5'-phosphate + ADP + H(+)
- SABIO-RK: ATP + Pyridoxine = ADP + Pyridoxine phosphate
- ModelSEED: ATP + Pyridoxol = ADP + H+ + Pyridoxine phosphate
- VMH: ATP + Pyridoxine => h + ADP + Pyridoxine 5-phosphate

Names: Pyridoxine kinase; ATP:pyridoxine 5'-phosphotransferase; R01909; pyridoxine kinase; 2.7.1.35 (plastidal); RXNBWI-12.d; pyridoxal kinase
EC numbers: 2.7.1.-; 2.7.1.35 (pyridoxal kinase)
Source identifiers: BiGG PYDXNK, KEGG R01909, MetaCyc PNKIN-RXN, Rhea 25108, SABIO-RK 1963, ModelSEED rxn01396, ModelSEED rxn38692, VMH PYDXNK
MetaNetX MNXR103362
